Reaction: 1-22:6(4Z,7Z,10Z,13Z,16Z,19Z)-2-lysophosphatidylcholine (MNXM1091655) + H2O (WATER) = sn-glycerol 3-phosphocholine (MNXM1369256) + (4Z,7Z,10Z,13Z,16Z,19Z)-docosahexaenoate (MNXM7161)
Not balanced or not checked.
Compounds:
- 1-22:6(4Z,7Z,10Z,13Z,16Z,19Z)-2-lysophosphatidylcholine (MNXM1091655; biggM:1agpc226)
- H2O (WATER; mnx:WATER), H2O, charge 0, SMILES [H]O[H]
- sn-glycerol 3-phosphocholine (MNXM1369256; chebi:16870), C8H20NO6P, charge 0, SMILES C[N+](C)(C)CCOP(=O)([O-])OC[C@H](O)CO
- (4Z,7Z,10Z,13Z,16Z,19Z)-docosahexaenoate (MNXM7161; chebi:77016), C22H31O2, charge -1, SMILES CC/C=C\C/C=C\C/C=C\C/C=C\C/C=C\C/C=C\CCC(=O)[O-]

The same reaction in each source database:
- BiGG: Sn-Glycero-3-phosphocholine + H+ + Cervonic acid, C22:6 n-3 = H2O H2O + 1-22:6(4Z,7Z,10Z,13Z,16Z,19Z)-2-lysophosphatidylcholine

Names: Lysophosphatidylcholine hydrolase (22:6(4Z,7Z,10Z,13Z,16Z,19Z))

Source identifiers: BiGG LPCH2264Z7Z10Z13Z16Z19Z_sn1_c
MetaNetX MNXR159348
